Regulator: BRSK1
Type: protein
Organism: Homo sapiens
Identifier: Q8TDC3
Protein name: Serine/threonine-protein kinase BRSK1

Targets:
1. BRSK1 up-regulates the activity of CAST by phosphorylation at Ser45. PMID 27626661
2. BRSK1 up-regulates TUBG1 by phosphorylation at Ser131. PMID 19648910
3. BRSK1 down-regulates CDC25B by phosphorylation at Ser375. PMID 15150265
4. BRSK1 down-regulates the activity of CDC25B by phosphorylation at Ser375. PMID 15150265
5. BRSK1 down-regulates the activity of CDC25C by phosphorylation at Ser216. PMID 15150265
6. BRSK1 down-regulates CDC25C by phosphorylation at Ser216. PMID 9543386
7. BRSK1 acts, with unknown effect, on WEE1 by phosphorylation at Ser642. PMID 15150265